A lipid-related gene of Arabidopsis thaliana (LIPID MAPS Proteome Database).

Summary: Auxin receptor involved in primary and lateral root growth inhibition in response to nitrate. Target of miR393. Induced by nitrate in primary roots.
Function: Confers sensitivity to the virulent bacterial pathogen P.syringae (By similarity). Component of SCF(ASK-cullin-F-box) E3 ubiquitin ligase complexes, which may mediate the ubiquitination and subsequent proteasomal degradation of target proteins. Auxin receptor that mediates Aux/IAA proteins proteasomal degradation and auxin-regulated transcription. Involved in embryogenesis regulation by auxin. {ECO:0000250, ECO:0000269 PubMed:15917797, ECO:0000269 PubMed:15992545}.
Induction: Repressed by miR393a (microRNA) in response to flg-22 (flagellin-derived peptide 22). {ECO:0000269 PubMed:16627744}.
Pathway: Protein modification; protein ubiquitination.
Similarity: Contains 1 F-box domain. {ECO:0000305}.
Subcellular Location: Nucleus {ECO:0000269 PubMed:15992545}.
Subunit: Part of a SCF (SKP1-cullin-F-box) protein ligase complex. Interacts with CUL1 and SKP1A/ASK1. Interacts with Aux/IAA proteins (IAA7 and IAA12) in an auxin-dependent manner. {ECO:0000269 PubMed:15992545}.
Tissue Specificity: Ubiquitous, with higher levels in flowers. {ECO:0000269 PubMed:15992545}.
GO function: auxin binding (ISS); inositol hexakisphosphate binding (ISS)
GO process: auxin-activated signaling pathway (ISS); cellular response to nitrate (IEP); defense response (IEA); lateral root development (IMP); pollen maturation (IGI); primary root development (IMP); athwayPprotein ubiquitination (IEA); response to molecule of bacterial origin (IEP); stamen development (IGI)
GO component: SCF ubiquitin ligase complex (ISS); nucleus (IEA)
Domains: F-box domain

This is AFB3, auxin signaling F-box 3 protein (Arabidopsis thaliana).